Reaction: FSKQ-N-(2,4-dinitrophenyl)ethylenediamine (MNXM162473) + 2-Aminobenzoyl-LLR (MNXM164113) = 2-Aminobenzoyl-LLRFSKQ-N-(2,4-dinitrophenyl)ethylenediamine (MNXM165810) + H2O (WATER)
Not balanced or not checked.

The same reaction in each source database:
- SABIO-RK: H2O + 2-Aminobenzoyl-LLRFSKQ-N-(2,4-dinitrophenyl)ethylenediamine = 2-Aminobenzoyl-LLR + FSKQ-N-(2,4-dinitrophenyl)ethylenediamine

Names: cruzipain
EC numbers: 3.4.22.51 (cruzipain)
Source identifiers: SABIO-RK 11605
MetaNetX MNXR130638
